Candidate Homo sapiens genes, from OCR of the figure and alias matching: BAK1, RPS5, SERPINB6

Caption: The AvrPphB effector protease from P. syringae acts as a double sword in the plant response to bacterial infection. (A) After the recognition of flagellin by FLS2, AvrPphB degrades the botrytis-induced kinase 1 (BIK1) of the active receptor complex and blocks the pattern-triggered immunity (PTI) pathway [,]. (B) Alternatively, AvrPphB may cut the PBS1 protein, which is guarded by the RPS5 (resistance to Pseudomonas syringae 5) protein. RPS5 becomes activated and induces the effector-triggered immunity (ETI) response [].
Paper: The Role of Proteases in the Virulence of Plant Pathogenic Bacteria. Donata Figaj, et al. Int J Mol Sci. 2019 Feb;20(3):672. PMC6386880, Figure 3
Pathway figure: The AvrPphB effector protease from P
